2-(methylaminoethyl)phosphonate dehydrogenase (acceptor)
EC 1.5.99.16
Class: Oxidoreductases > Acting on the CH-NH group of donors > With unknown physiological acceptors
Systematic name: 2-(methylaminoethyl)phosphonate:acceptor oxidoreductase (phosphonoacetaldehyde-forming)
Also called: pbfC (gene name); N-methyl-2-aminoethylphosphonate dehydrogenase (acceptor)

Reaction
* 2-(methylaminoethyl)phosphonate + acceptor + H2O = phosphonoacetaldehyde + methylamine + reduced acceptor

Reactions in KEGG
* N-Monomethyl-2-aminoethylphosphonate + Acceptor + H2O <=> Phosphonoacetaldehyde + Methylamine + Reduced acceptor (R13438)

Substrates
* 2-methylaminoethylphosphonate; acceptor; H2O

Products
* phosphonoacetaldehyde; methylamine; reduced acceptor

Pathways
* Phosphonate and phosphinate metabolism (map00440)

Comment
* Contains FAD. The enzyme from the bacterium Azospirillum sp. B510 reacts about tenfold less efficiently with 2-(ethylaminoethyl)phosphonate and about 400-fold less efficiently with (2-aminoethyl)phosphonate. Oxygen is used poorly as an electron acceptor (at least 50-fold less efficiently than the artificial acceptor DCPIP). The physiological electron acceptor is unknown.

Orthologs
* 2-(methylaminoethyl)phosphonate dehydrogenase (acceptor) (pbfC, K28018)

History
* EC 1.5.99.16 created 2024

References
* Zangelmi E et al. Deciphering the role of recurrent FAD-dependent enzymes in bacterial phosphonate catabolism. iScience 26:108108 (2023) PMID:37876809
